Organism: Homo sapiens
Source: PhosphoSitePlus regulatory sites

Modified sites with a known effect (5):
- T11 phosphorylation: SPSLRRMtVMREKGR | function: activity, inhibited | PMID 14983059; 16331690
- Y299 phosphorylation: KGLASPAyLSLSSED | function: activity, induced | PMID 16407161
- S336 phosphorylation: KNDYRKLsMQCKDFV | function: activity, inhibited | PMID 14983059; 16331690
- T646 phosphorylation: LQISLGRtVKDIFKF | domain Ion_trans | function: molecular association, regulation | process: transcription, induced; signaling pathway regulation | protein binding: PPP3CA (induced) | note: phosphorylation of TPRC3 converts it into a transcriptionally active mode and dephosphorylation converts it into trancriptionally silent mode. | PMID 21653882
- S785 phosphorylation: PPFSLVPsPKSFVYF | function: activity, inhibited | PMID 15533987; 16331690

Protein: TRPC3 (transient receptor potential cation channel subfamily C member 3)
Protein type: Channel, cation; Membrane protein, integral; Membrane protein, multi-pass
UniProt: Q13507
